Reaction: hydrogencarbonate (MNXM1094693) [side 1] + S-glutathionyl-ethacrynic-acid (MNXM162248) [side 1] + chenodeoxycholate (MNXM727182) [side 2] = hydrogencarbonate (MNXM1094693) [side 2] + S-glutathionyl-ethacrynic-acid (MNXM162248) [side 2] + chenodeoxycholate (MNXM727182) [side 1]
Mass and charge balanced. Transport between compartments.

The same reaction in each source database:
- BiGG: Bicarbonate [extracellular] + Chenodeoxycholate [cytosol] + S-glutathionyl-ethacrynic-acid [extracellular] = Bicarbonate [cytosol] + Chenodeoxycholate [extracellular] + S-glutathionyl-ethacrynic-acid [cytosol]

Names: Resistance-Nodulation-Cell Division (RND)
EC numbers: 2.A.60.1.14
Source identifiers: BiGG r2159
MetaNetX MNXR106056
